GMP biosynthesis in Escherichia coli (strain SMS-3-5 / SECEC)

Class: Purine metabolism

Sub-pathway: GMP from XMP (L-Gln route)
Step 1 of 1: GMP synthase [glutamine-hydrolyzing], gene guaA (EcSMS35_2656), UniProt B1LNF9, EC 6.3.5.2
  XMP + L-glutamine + ATP + H2O = GMP + L-glutamate + AMP + diphosphate + 2 H(+) [RHEA:11680]
  Evidence for the pathway: by sequence model
